m-cresol degradation

Source: MetaCyc pathway diagram

Identifier: M-CRESOL-DEGRADATION-PWY

Processes:
1. NADH + 3-methylphenol + H+ + O2 => NAD+ + 3-hydroxybenzyl alcohol + H2O
   catalysed by: xylenol methylhydroxylase (needs or is activated by NADH) (inhibited by hydrogen cyanide)
2. 3-hydroxybenzyl alcohol + NAD+ => H+ + 3-hydroxybenzaldehyde + NADH
   catalysed by: benzyl alcohol dehydrogenase (inhibited by p-chloromercuribenzoate)
3. H2O + 3-hydroxybenzaldehyde + NADP+ => 2 H+ + NADPH + 3-hydroxybenzoate
   catalysed by: 3-hydroxy-5-methylbenzaldehyde dehydrogenase [multifunctional]
4. 3-hydroxybenzoate + NADH + H+ + O2 => gentisate + H2O + NAD+
   catalysed by: XlnD
5. 3-hydroxybenzoate + H+ + O2 + NADPH => protocatechuate + NADP+ + H2O
   catalysed by: 3-hydroxybenzoate 4-hydroxylase
